L-histidine biosynthesis in Prochlorococcus marinus (strain MIT 9312)

Class: Amino-acid biosynthesis

Sub-pathway: L-histidine from 5-phospho-alpha-D-ribose 1-diphosphate
Step 1 of 9: ATP phosphoribosyltransferase, gene hisG (PMT9312_0560), UniProt Q31BX4, EC 2.4.2.17
  1-(5-phospho-beta-D-ribosyl)-ATP + diphosphate = 5-phospho-alpha-D-ribose 1-diphosphate + ATP [RHEA:18473]
  Location: Cytoplasm
  Evidence for the pathway: by sequence model
Step 4 of 9: 1-(5-phosphoribosyl)-5-[(5-phosphoribosylamino)methylideneamino] imidazole-4-carboxamide isomerase, gene hisA (PMT9312_0804), UniProt Q31B81, EC 5.3.1.16
  1-(5-phospho-beta-D-ribosyl)-5-[(5-phospho-beta-D-ribosylamino)methylideneamino]imidazole-4-carboxamide = 5-[(5-phospho-1-deoxy-D-ribulos-1-ylimino)methylamino]-1-(5-phospho-beta-D-ribosyl)imidazole-4-carboxamide [RHEA:15469]
  Location: Cytoplasm
  Evidence for the pathway: by sequence model
Step 5 of 9: Imidazole glycerol phosphate synthase subunit HisF, gene hisF (PMT9312_0429), UniProt Q31CA5, EC 4.3.2.10
  5-[(5-phospho-1-deoxy-D-ribulos-1-ylimino)methylamino]-1-(5-phospho-beta-D-ribosyl)imidazole-4-carboxamide + L-glutamine = D-erythro-1-(imidazol-4-yl)glycerol 3-phosphate + 5-amino-1-(5-phospho-beta-D-ribosyl)imidazole-4-carboxamide + L-glutamate + H(+) [RHEA:24793]
  Location: Cytoplasm
  Function: IGPS catalyzes the conversion of PRFAR and glutamine to IGP, AICAR and glutamate. The HisF subunit catalyzes the cyclization activity that produces IGP and AICAR from PRFAR using the ammonia provided by the HisH subunit.
  Evidence for the pathway: by sequence model
Step 5 of 9: Imidazole glycerol phosphate synthase subunit HisH, gene hisH (PMT9312_1071), UniProt Q31AG5, EC 4.3.2.10, 3.5.1.2
  5-[(5-phospho-1-deoxy-D-ribulos-1-ylimino)methylamino]-1-(5-phospho-beta-D-ribosyl)imidazole-4-carboxamide + L-glutamine = D-erythro-1-(imidazol-4-yl)glycerol 3-phosphate + 5-amino-1-(5-phospho-beta-D-ribosyl)imidazole-4-carboxamide + L-glutamate + H(+) [RHEA:24793]
  L-glutamine + H2O = L-glutamate + NH4(+) [RHEA:15889]
  Location: Cytoplasm
  Function: IGPS catalyzes the conversion of PRFAR and glutamine to IGP, AICAR and glutamate. The HisH subunit catalyzes the hydrolysis of glutamine to glutamate and ammonia as part of the synthesis of IGP and AICAR. The resulting ammonia molecule is channeled to the active site of HisF.
  Evidence for the pathway: by sequence model
Step 6 of 9: Imidazoleglycerol-phosphate dehydratase, gene hisB (PMT9312_0283), UniProt Q31CQ1, EC 4.2.1.19
  D-erythro-1-(imidazol-4-yl)glycerol 3-phosphate = 3-(imidazol-4-yl)-2-oxopropyl phosphate + H2O [RHEA:11040]
  Location: Cytoplasm
  Evidence for the pathway: by sequence model
Step 9 of 9: Histidinol dehydrogenase, gene hisD (PMT9312_1581), UniProt Q318Q4, EC 1.1.1.23
  L-histidinol + 2 NAD(+) + H2O = L-histidine + 2 NADH + 3 H(+) [RHEA:20641]
  Cofactors: Zn(2+)
  Function: Catalyzes the sequential NAD-dependent oxidations of L-histidinol to L-histidinaldehyde and then to L-histidine.
  Evidence for the pathway: by sequence model
